Reaction: 2,6-Dichloroindophenol + 1-(beta-D-Ribofuranosyl)-1,4-dihydronicotinamide <-> N-Ribosylnicotinamide + Reduced 2,6-dichlorophenolindophenol (SABIO-RK)
MetaNetX Reaction: MNXR172824

Homo sapiens: ribosyldihydronicotinamide dehydrogenase (quinone) (EC 1.10.5.1), NQO2 (P16083). Source: Catalytic properties of NAD(P)H:quinone oxidoreductase-2 (NQO2), a dihydronicotinamide riboside dependent oxidoreductase (PMID 9367528).
  1-(beta-D-Ribofuranosyl)-1,4-dihydronicotinamide + 2,6-Dichloroindophenol => N-Ribosylnicotinamide + Reduced 2,6-dichlorophenolindophenol; tissue liver; recombinant; pH 7.4, 25 °C; Km(2,6-Dichloroindophenol) 7e-06 ± 1e-06 M, concentration(1-(beta-D-Ribofuranosyl)-1,4-dihydronicotinamide) 0.0002 M, Km(1-(beta-D-Ribofuranosyl)-1,4-dihydronicotinamide) 2.8e-05 ± 2e-06 M, kcat/Km(1-(beta-D-Ribofuranosyl)-1,4-dihydronicotinamide) 1.583e+06 M^-1 s^-1, kcat/Km(2,6-Dichloroindophenol) 6.667e+06 M^-1 s^-1, kcat 46.67 ± 3.333 s^-1, kcat 43.33 ± 5 s^-1, concentration(2,6-Dichloroindophenol) 4e-05 M
Homo sapiens: ribosyldihydronicotinamide dehydrogenase (quinone) (EC 1.10.5.1), NQO2 (P16083), NQO1 (P15559). Source: Catalytic properties of NAD(P)H:quinone oxidoreductase-2 (NQO2), a dihydronicotinamide riboside dependent oxidoreductase (PMID 9367528).
  1-(beta-D-Ribofuranosyl)-1,4-dihydronicotinamide + 2,6-Dichloroindophenol => Reduced 2,6-dichlorophenolindophenol + N-Ribosylnicotinamide; tissue liver
  values for wildtype NQO2, pH 7.4, 25.0 °C: Km(2,6-Dichloroindophenol) 7e-06 M, Km(1-(beta-D-Ribofuranosyl)-1,4-dihydronicotinamide) 2.8e-05 M, kcat(2,6-Dichloroindophenol) 43.33 s^-1, kcat(1-(beta-D-Ribofuranosyl)-1,4-dihydronicotinamide) 43.33 s^-1, kcat(2,6-Dichloroindophenol) 46.67 s^-1, kcat(1-(beta-D-Ribofuranosyl)-1,4-dihydronicotinamide) 46.67 s^-1, kcat/Km(1-(beta-D-Ribofuranosyl)-1,4-dihydronicotinamide) 1.583e+06 M^-1 s^-1, kcat/Km(2,6-Dichloroindophenol) 6.667e+06 M^-1 s^-1
  values for mutant hNQO2-hDT43 chimeric His6-tagged, pH 7.4, 25.0 °C: Km(2,6-Dichloroindophenol) 1.9e-05 M, kcat(2,6-Dichloroindophenol) 91.83 s^-1